Reaction: (1,4-alpha-D-Glucosyl)n <-> 1-alpha-D-{(1,4)-alpha-D-Glucosyl}(n-1)-alpha-D-glucopyranoside (SABIO-RK)